EC 4.2.1.19: imidazoleglycerol-phosphate dehydratase (BRENDA)
Reaction: D-erythro-1-(imidazol-4-yl)glycerol 3-phosphate = 3-(Imidazol-4-yl)-2-oxopropyl phosphate + H2O
Class: Lyases > Carbon-oxygen lyases > Hydro-lyases
Synonyms: imidazoleglycerolphoshate dehydratase, dehydratase, imidazoleglycerol phosphate, imidazoleglycerol phosphate dehydratase, IGP dehydratase, IGPD, HisB, His3, HisN5B
BRENDA pathways: histidine metabolism
KEGG pathways: Biosynthesis of secondary metabolites; Histidine metabolism
MetaCyc pathways: L-histidine biosynthesis

Chiariotti, L.; Nappo, A.G.; Carlomagno, M.S.; Bruni, C.B. Gene strucutre in the histidine operon of Escherichia coli. Identification and nucleotide sequence oh the hisB gene (1986), Mol. Gen. Genet., 202, 42-47.
Organisms: Escherichia coli, Salmonella enterica subsp. enterica serovar Typhimurium
Substrates and products: D-erythro-1-(imidazol-4-yl)glycerol 3-phosphate -> 3-(imidazol-4-yl)-2-oxopropyl phosphate + H2O [Salmonella enterica subsp. enterica serovar Typhimurium, Escherichia coli]

Staples, M.A.; Houston, L.L. Purification of the bifunctional enzyme imidazoleglycerolphosphate dehydratase-histidinol phosphatase of Salmonella typhimurium (1980), Biochim. Biophys. Acta, 613, 210-219.
Organisms: Salmonella enterica subsp. enterica serovar Typhimurium
Substrates and products: D-erythro-1-(imidazol-4-yl)glycerol 3-phosphate -> 3-(imidazol-4-yl)-2-oxopropyl phosphate + H2O
Subunits: polymer (x * 46000, bifunctional enzyme with EC 3.1.3.15, SDS-PAGE)
Molecular weight: 46000 Da (x * 46000, bifunctional enzyme with EC 3.1.3.15, SDS-PAGE); 260000 Da (bifunctional enzyme with EC 3.1.3.15, gel filtration)
pH stability: 7 (irreversible inactivation below)

Struhl, K.; Stinchcomb, D.T.; Davis, R.W. A physiological study of functional expression in Escherichia coli of the cloned yeast imidazoleglycerolphosphate dehydratase gene (1980), J. Mol. Biol., 136, 291-307.
Organisms: Saccharomyces cerevisiae
Substrates and products: D-erythro-1-(imidazol-4-yl)glycerol 3-phosphate -> 3-(imidazol-4-yl)-2-oxopropyl phosphate + H2O
Inhibitors (-): 3-Amino-1,2,4-triazole
Cloning: expression in Escherichia coli

Struhl, K.; Davis, R.W. Production of a functional eukaryotic enzyme in Escherichia coli: cloning and expression of the yeast structural gene for imidazoleglycerolphoshate dehydratase (his3) (1977), Proc. Natl. Acad. Sci. USA, 74, 5255-5259.
Organisms: Saccharomyces cerevisiae
Substrates and products: D-erythro-1-(imidazol-4-yl)glycerol 3-phosphate -> 3-(imidazol-4-yl)-2-oxopropyl phosphate + H2O
Metals and ions: Mn2+ (activity dependent on)
Inhibitors (-): 3-Amino-1,2,4-triazole (Ki: 0.03 mM); phosphate (Ki: 0.008 mM)
Ki: 0.008 mM for phosphate; 0.03 mM for 3-Amino-1,2,4-triazole
KM: 0.2 mM for D-erythro-1-(imidazol-4-yl)glycerol 3-phosphate (wild-type enzyme); 0.3 mM for D-erythro-1-(imidazol-4-yl)glycerol 3-phosphate (expressed in E. coli)
pH optimum: 7.5 (wild-type enzyme); 8 (enzyme expressed in Escherichia coli)
pH range: 6.8-8 (wild-type enzyme, less than 50% of maximal activity above and below); 7.2-8.2 (enzyme expressed in E. coli, less than 50% of maximal activity above and below)
Cloning: expression in Escherichia coli

Glaser, R.D.; Houston, L.L. Subunit structure and photooxidation of yeast imidazoleglycerolphosphate dehydratase (1974), Biochemistry, 13, 5145-5152.
Organisms: Saccharomyces cerevisiae
Reaction and mechanism: D-erythro-1-(imidazol-4-yl)glycerol 3-phosphate = 3-(imidazol-4-yl)-2-oxopropyl phosphate + H2O (energy of activation 15900 cal/mol)
Substrates and products: D-erythro-1-(imidazol-4-yl)glycerol 3-phosphate -> 3-(imidazol-4-yl)-2-oxopropyl phosphate + H2O
Metals and ions: Mn2+ (Km: 0.0076 mM)
Activators (+): 2-mercaptoethanol (activation); cysteine (activation); mercaptoethylamine (activation)
Inhibitors (-): 3-Amino-1,2,4-triazole; not inhibited by histidinol phosphate, histidinol, histidine
KM: 0.54 mM for D-erythro-1-(imidazol-4-yl)glycerol 3-phosphate
Specific activity: 0.31 µmol/min/mg
Subunits: polymer (x * 35000, SDS-PAGE)
Molecular weight: 35000 Da (x * 35000, SDS-PAGE); 290000 Da (gel filtration); 300000 Da (gel electrophoresis)
Thermal stability: 54 °C (60 min stable)
Stability: Mg2+, Mn2+, glycerol, dithiothreitol do not stablilize
Oxidation stability: photooxidation in presence of Rose Bengal

Brady, D.R.; Houston, L.L. Some properties of the catalytic sites of imidazoleglycerol phosphate dehydratase-histidinol phosphate phosphatase, a bifunctional enzyme from Salmonella typhimurium (1973), J. Biol. Chem., 248, 2588-2592.
Organisms: Salmonella enterica subsp. enterica serovar Typhimurium
Reaction and mechanism: D-erythro-1-(imidazol-4-yl)glycerol 3-phosphate = 3-(imidazol-4-yl)-2-oxopropyl phosphate + H2O (energy of activation 14700 cal/mol)
Substrates and products: D-erythro-1-(imidazol-4-yl)glycerol 3-phosphate -> 3-(imidazol-4-yl)-2-oxopropyl phosphate + H2O
Metals and ions: Mn2+ (Km: 0.0073 mM)
Inhibitors (-): 3-Amino-1,2,4-triazole; phosphate; Zn2+
pH optimum: 7.5
Thermal stability: 54 °C (16 min, stable)
Stability: Mn2+ stabilizes

Burke, M.E.; Pattee, P.A. Histidine biosynthetic pathway in Staphylococcus aureus (1972), Can. J. Microbiol., 18, 569-576.
Organisms: Salmonella enterica subsp. enterica serovar Typhimurium, Staphylococcus aureus
Substrates and products: D-erythro-1-(imidazol-4-yl)glycerol 3-phosphate -> 3-(imidazol-4-yl)-2-oxopropyl phosphate + H2O [Salmonella enterica subsp. enterica serovar Typhimurium, Staphylococcus aureus]
Inhibitors (-): 3-Amino-1,2,4-triazole [Salmonella enterica subsp. enterica serovar Typhimurium, Staphylococcus aureus]
Stability: resistant to serine proteases [Salmonella enterica subsp. enterica serovar Typhimurium]

Staples, M.A.; Houston, L.L. Proteolytic degradation of imidazoleglycerolphosphate dehydratase-histidinol phosphatase from Salmonella typhimurium and the isolation of a resistant bifunctional core enzyme (1979), J. Biol. Chem., 254, 1395-1401.
Organisms: Salmonella enterica subsp. enterica serovar Typhimurium
Substrates and products: D-erythro-1-(imidazol-4-yl)glycerol 3-phosphate -> 3-(imidazol-4-yl)-2-oxopropyl phosphate + H2O

Ames, B.N. The biosynthesis of histidine: D-erythro-imidazole-glycerol phosphate dehydrase (1957), J. Biol. Chem., 228, 131-143.
Organisms: Neurospora crassa
Natural substrates and products: D-erythro-1-(imidazol-4-yl)glycerol 3-phosphate -> ?
Substrates and products: D-erythro-1-(imidazol-4-yl)glycerol 3-phosphate -> 3-(imidazol-4-yl)-2-oxopropyl phosphate + H2O
Metals and ions: not activated by Mg2+, Ni2+, Cd2+, Fe2+, Co2+
Inhibitors (-): EDTA
KM: 0.24 mM for D-erythro-1-(imidazol-4-yl)glycerol 3-phosphate
Specific activity: 0.195 µmol/min/mg
pH optimum: 7.5

Goldman, G.H.; Demolder, J.; Dewaele, S.; Herrera-Estrella, A.; Geremia, R.A.; van Montagu, M.; Contreras, R. Molecular cloning of the imidazoleglycerolphosphate dehydratase gene of Trichoderma harzianum by genetic complementation in Saccharomyces cerevisiae using a direct expression vector (1992), Mol. Gen. Genet., 234, 481-488.
Organisms: Trichoderma harzianum
Substrates and products: D-erythro-1-(imidazol-4-yl)glycerol 3-phosphate -> 3-(imidazol-4-yl)-2-oxopropyl phosphate + H2O
Subunits: x * 22466, calculation from nucleotide sequence
Molecular weight: 22466 Da (x * 22466, calculation from nucleotide sequence)
Cloning: expression in Saccharomyces cerevisiae

Mano, J.; Hatano, M.; Koizumi, S.; Tada, S.; Hashimoto, M.; Scheidegger, A. Purification and properties of a monofunctional imidazoleglycerol-phosphate dehydratase from wheat (1993), Plant Physiol., 103, 733-739.
Organisms: Brassica oleracea, Hordeum vulgare, Oryza sativa, Rosa sp., Triticum aestivum, Zea mays
Protein: cabbage [Brassica oleracea]; barley [Hordeum vulgare]; rice [Oryza sativa]; rose [Rosa sp.]; wheat [Triticum aestivum]; corn [Zea mays]
Substrates and products: D-erythro-1-(imidazol-4-yl)glycerol 3-phosphate -> 3-(imidazol-4-yl)-2-oxopropyl phosphate + H2O [Triticum aestivum, Hordeum vulgare, Zea mays, Brassica oleracea, Oryza sativa, Rosa sp.]
Metals and ions: Mn2+ (0.5 mM enhances the activity 7fold) [Triticum aestivum]; not activated by Mg2+, Ni2+, Cd2+, Fe2+, Co2+, Fe3+ [Triticum aestivum]
Inhibitors (-): 3-Amino-1,2,4-triazole [Triticum aestivum]
KM: 0.4 mM for D-erythro-1-(imidazol-4-yl)glycerol 3-phosphate [Triticum aestivum]
Specific activity: 5.7 µmol/min/mg [Triticum aestivum]
Source tissue: germ [Triticum aestivum, Oryza sativa]; shoot [Hordeum vulgare, Zea mays, Brassica oleracea]
Subunits: polymer (x * 25000, subunits not linked by disulfide bridges, SDS-PAGE) [Triticum aestivum]
Molecular weight: 25000 Da (x * 25000, subunits not linked by disulfide bridges, SDS-PAGE) [Triticum aestivum]; 600000 Da (gel filtration) [Triticum aestivum]; 670000 Da (gel electrophoresis) [Triticum aestivum]
pH optimum: 6.5-7 [Triticum aestivum]
Stability: -80°C, 20 mM triethanolamine-HCl buffer, pH 7.5, 100 mM 2-mercaptoethanol [Triticum aestivum]

Parker, A.R.; Moore, T.D.E.; Edman, J.C.; Schwab, J.M.; Davisson, V.J. Cloning, sequencing and expression of the gene encoding imidazole glycerol phosphate dehydratase in Cryptococcus neoformans (1994), Gene, 145, 135-138.
Organisms: Cryptococcus neoformans
Substrates and products: D-erythro-1-(imidazol-4-yl)glycerol 3-phosphate -> 3-(imidazol-4-yl)-2-oxopropyl phosphate + H2O
Subunits: x * 22000, calculation from nucleotide sequence
Molecular weight: 22000 Da (x * 22000, calculation from nucleotide sequence)
Cloning: expression in Saccharomyces cerevisiae

Tada, S.; Volrath, S.; Guyer, D.; Scheidegger, A.; Ryals, J.; Ohta, D.; Ward, E. Isolation and characterization of cDNAs encoding imidazoleglycerolphosphate dehydratase from Arabidopsis thaliana (1994), Plant Physiol., 105, 579-583.
Organisms: Arabidopsis thaliana
Substrates and products: D-erythro-1-(imidazol-4-yl)glycerol 3-phosphate -> 3-(imidazol-4-yl)-2-oxopropyl phosphate + H2O
Source tissue: leaf

Wilkinson, K.W.; Baker, P.J.; Rice, D.W.; Rodgers, F.; Stillman, T.J. Crystallization and analysis of subunits assembly and quarternary structure of imidazoleglycerol phosphate dehydratase from Saccharomyces cerevisiae (1995), Acta Crystallogr. Sect. D, 51, 845-847.
Organisms: Saccharomyces cerevisiae
Substrates and products: D-erythro-1-(imidazol-4-yl)glycerol 3-phosphate -> 3-(imidazol-4-yl)-2-oxopropyl phosphate + H2O

Parker, A.R.; Moore, J.A.; Schwab, J.M.; Davisson, V.J. Escherichia coli imidazoleglycerol phosphate dehydratase: spectroscopic characterization of the enzymic product and the steric course of the reaction (1995), J. Am. Chem. Soc., 117, 10605-10613.
Organisms: Escherichia coli
Reaction and mechanism: D-erythro-1-(imidazol-4-yl)glycerol 3-phosphate = 3-(imidazol-4-yl)-2-oxopropyl phosphate + H2O (highly stereospecific, inversion of configuration at C3)
Substrates and products: D-erythro-1-(imidazol-4-yl)glycerol 3-phosphate -> 3-(imidazol-4-yl)-2-oxopropyl phosphate + H2O

Tada, S.; Hatano, M.; Nakayama, Y.; Volrath, S.; Guyer, D.; Ward, E.; Ohta, D. Insect cell expression of recombinant imidazoleglycerolphosphate dehydratase of Arabidopsis and wheat and inhibition by triazole herbicides (1995), Plant Physiol., 109, 153-159.
Organisms: Arabidopsis thaliana, Triticum aestivum
Protein: wheat [Triticum aestivum]
Substrates and products: D-erythro-1-(imidazol-4-yl)glycerol 3-phosphate -> 3-(imidazol-4-yl)-2-oxopropyl phosphate + H2O [Triticum aestivum, Arabidopsis thaliana]
Inhibitors (-): 3-Amino-1,2,4-triazole [Arabidopsis thaliana]; 3-Amino-1,2,4-triazole (Ki: 0.0026 mM) [Triticum aestivum]
KM: 0.049 mM for D-erythro-1-(imidazol-4-yl)glycerol 3-phosphate [Arabidopsis thaliana]; 0.083 mM for D-erythro-1-(imidazol-4-yl)glycerol 3-phosphate [Triticum aestivum]
Subunits: polymer (24 * 21206, MALDI-TOF) [Triticum aestivum]
Molecular weight: 21206 Da (24 * 21206, MALDI-TOF) [Triticum aestivum]; 540000 Da (gel filtration) [Arabidopsis thaliana]

Hawkes, T.R.; Thomas, P.G.; Edwards, L.S.; Rayner, S.J.; Wilkinson, K.W. Purification and characterization of the imidazoleglycerol-phosphate dehydratase of Saccharomyces cerevisiae from recombinant Escherichia coli (1995), Biochem. J., 306, 385-397.
Organisms: Saccharomyces cerevisiae
Substrates and products: D-erythro-1-(imidazol-4-yl)glycerol 3-phosphate -> 3-(imidazol-4-yl)-2-oxopropyl phosphate + H2O
Metals and ions: Mn2+ (essential for assembly of subunits)
Inhibitors (-): 3-Amino-1,2,4-triazole (Ki: 0.12 mM)
KM: 0.1 mM for D-erythro-1-(imidazol-4-yl)glycerol 3-phosphate
Subunits: polymer (x * 23833, light scattering)
Molecular weight: 23833 Da (x * 23833, light scattering); 70000 Da (trimeric enzyme in absence of Mn2+, gel filtration); 500000 Da (polymeric enzyme in presence of Mn2+, gel filtration)

Mori, I.; Fonne-Pfister Matsunaga, S.i.; Tada, S.; Kimura, Y.; Iwasaki, G.; Mano, J.i.; Hatano, M.; Nakano, T.; Koizumi, S.i.; Scheidegger, A.; Hayakawa, K.; Ohta, D. A novel class of herbicides. Specific inhibitors of imidazoleglycerol phosphate dehydratase (1995), Plant Physiol., 107, 719-723.
Organisms: Triticum aestivum
Protein: wheat
Substrates and products: D-erythro-1-(imidazol-4-yl)glycerol 3-phosphate -> 3-(imidazol-4-yl)-2-oxopropyl phosphate + H2O
Inhibitors (-): [3-Hydroxy-2-(1H-[1,2,4]triazol-3-yl)-butyl]-phosphonic acid (IRL 1803); [3-Hydroxy-2-(1H-[1,2,4]triazol-3-yl)-cyclohexyl]-phosphonic acid (IRL 1856); [3-Hydroxy-2-(1H-[1,2,4]triazol-3-yl)-propyl]-phosphonic acid (IRL 1695)

Sinha, S.C.; Chaudhuri, B.N.; Burgner, J.W.; Yakovleva, G.; Davisson, V.J.; Smith, J.L. Crystal structure of imidazole glycerol-phosphate dehydratase: Duplication of an unusual fold (2004), J. Biol. Chem., 279, 15491-15498.
Organisms: Cryptococcus neoformans
Protein: HIS3 (P0CO22)
Natural substrates and products: sixth step in histidine biosynthesis
Substrates and products: D-erythro-1-(imidazol-4-yl)glycerol 3-phosphate -> 3-(imidazol-4-yl)-2-oxopropyl phosphate + H2O (removal of a non-acidic hydrogen atom in the dehydration reaction)
Metals and ions: Mg2+ (metalloprotein, transition metals induce aggregation and are required for catalysis, 1 equivalent of Mn2+ per subunit induces the formation of 24-mers from the trimeric enzyme)
Subunits: multimer (1 equivalent of Mn2+ per subunit induces the formation of 24-mers from the trimeric enzyme); trimer (1 equivalent of Mn2+ per subunit induces the formation of 24-mers from the trimeric enzyme)
Crystal structure: trimeric form without Mn2+, hanging drop vapor diffusion method

Glynn, S.E.; Baker, P.J.; Sedelnikova, S.E.; Levy, C.W.; Rodgers, H.F.; Blank, J.; Hawkes, T.R.; Rice, D.W. Purification, crystallization and preliminary crystallographic analysis of Arabidopsis thaliana imidazoleglycerol-phosphate dehydratase (2005), Acta Crystallogr. Sect. F, F61, 776-778.
Organisms: Arabidopsis thaliana
Crystal structure: crystallized in presence of Mn, unit-cell parameters: a = b = 157.9 A, c = 480 A, alpha = beta = 90°, gamma = 120°, with either 16 or 24 subunits in the asymmetric unit, space group R3, 3.0 A resolution
Cloning: expression in Escherichia coli BL21
Names used: IGPD

Glynn, S.E.; Baker, P.J.; Sedelnikova, S.E.; Davies, C.L.; Eadsforth, T.C.; Levy, C.W.; Rodgers, H.F.; Blackburn, G.M.; Hawkes, T.R.; Viner, R.; Rice, D.W. Structure and mechanism of imidazoleglycerol-phosphate dehydratase (2005), Structure, 13, 1809-1817.
Organisms: Arabidopsis thaliana
Metals and ions: Mn (the manganese cluster is critical in converting the inactive trimeric state of the enzyme into its biologically active 24-mer and also forms the active site. The substrate is bound to the manganese cluster as an imidazole moiety that subsequently collapse to yield a diazafulvene intermediate)
Crystal structure: crystals belong to space group R3 with cell parameters a = 157.9 A, b = 157.9 A, c = 480 A, alpha = beta = 90°, gamma = 120°. Structure of manganese assembled, active form of the enzyme at 3.0 A resolution
Names used: IGPD

Ahangar, M.S.; Vyas, R.; Nasir, N.; Biswal, B.K. Structures of native, substrate-bound and inhibited forms of Mycobacterium tuberculosis imidazoleglycerol-phosphate dehydratase (2013), Acta Crystallogr. Sect. D, 69, 2461-2467.
Organisms: Mycobacterium tuberculosis
Natural substrates and products: D-erythro-1-(imidazol-4-yl)glycerol 3-phosphate -> 3-(imidazol-4-yl)-2-oxopropyl phosphate + H2O
Metals and ions: Mn2+ (contains two Mn2+ ions, 0.05 mM Mn2+ used in assay conditions)
Inhibitors (-): 3-Amino-1,2,4-triazole (competitive)
Ki: 0.31 mM for 3-Amino-1,2,4-triazole (at pH 7.7 and 30°C)
KM: 0.122 mM for D-erythro-1-(imidazol-4-yl)glycerol 3-phosphate (at pH 7.7 and 30°C)
kcat: 1000 s-1 for D-erythro-1-(imidazol-4-yl)glycerol 3-phosphate (at pH 7.7 and 30°C)
Subunits: tetradodecamer
Molecular weight: 570000 Da (gel filtration)
Cloning: expressed in Mycobacterium smegmatis strain mc24517
Purification: Ni-NTA affinity column chromatography and gel filtration
Names used: HisB; IGPD

Park, E.H.; Kwun, S.Y.; Han, S.A.; Lee, J.S.; Kim, M.D. Cloning and functional verification of the Candida milleri HIS3 gene encoding imidazoleglycerol phosphate dehydratase (2012), J. Microbiol. Biotechnol., 22, 1441-1445.
Organisms: Kazachstania humilis, Kazachstania humilis CBS 8195
Protein: HIS3 (H9C4A4) [Kazachstania humilis, Kazachstania humilis CBS 8195]
Natural substrates and products: D-erythro-1-(imidazol-4-yl)glycerol 3-phosphate -> 3-(imidazol-4-yl)-2-oxopropyl phosphate + H2O [Kazachstania humilis, Kazachstania humilis CBS 8195]
Cloning: expressed in Saccharomyces cerevisiae strain BY4742 [Kazachstania humilis]
Purification: Ni-NTA affinity column chromatography and gel filtration [Kazachstania humilis]
Names used: His3 [Kazachstania humilis]; IGPD [Kazachstania humilis]; imidazoleglycerol phosphate dehydratase [Kazachstania humilis]

Bisson, C.; Britton, K.L.; Sedelnikova, S.E.; Rodgers, H.F.; Eadsforth, T.C.; Viner, R.C.; Hawkes, T.R.; Baker, P.J.; Rice, D.W. Crystal structures reveal that the reaction mechanism of imidazoleglycerol-phosphate dehydratase is controlled by switching Mn(II) coordination (2015), Structure, 23, 1236-1245 .
Organisms: Arabidopsis thaliana
Protein: HISN5B (O23346)
Substrates and products: mechanism shows an enzyme-catalyzed formation of a high-energy imidazolate intermediate. Changes in manganese coordination chemistry dominate all aspects of catalysis. In the first part of the reaction, the enzyme harnesses the substrate binding energy to create a distorted, ligand-depleted metal center, which serves to remove kinetic barriers to the production of the imidazolate intermediate. Subsequently, a second switch in coordination chemistry restores the octahedral coordination of the metal ion, leading to critical torsion angle changes to the substrate that are necessary for concomitant production of the diazafulvene
Inhibitors (-): phosphate
Ki: 5 mM for phosphate (30°C, pH not specified in the publication)
Localisation: chloroplast
Variants: E21Q (mutation in putative acid-base catalyst, inactive)
Crystal structure: structure of isoform IGPD2 in complex with phosphate, to 1.75 A resolution. The holoenzyme has an open conformation where the C-terminal region (R193-R206, termed the C loop), which contains a number of conserved residues, is disordered. structure of mutant E21Q, to 1.12 A resolution
Names used: HisN5B

Kumar, D.; Jha, B.; Bhatia, I.; Ashraf, A.; Dwivedy, A.; Biswal, B.K. Characterization of a triazole scaffold compound as an inhibitor of Mycobacterium tuberculosis imidazoleglycerol-phosphate dehydratase (2022), Proteins, 90, 3-17.
Organisms: Mycobacterium tuberculosis, Mycobacterium tuberculosis H37Rv
Protein: hisB (P9WML9) [Mycobacterium tuberculosis, Mycobacterium tuberculosis H37Rv]
Metals and ions: Mn2+ (each active site harbors two Mn2+ ions. In the native structure, Mn1 is coordinated with His47/A, His176/A, Glu180/A, His74/B and two water molecules, while Mn2 shows interactions with His177/A, His73/B, Glu77/B, His152/B and two water molecules) [Mycobacterium tuberculosis]
Inhibitors (-): beta-(1,2,4-triazole-3-yl)-DL-alanine (binds in the active site pocket of IGPD) [Mycobacterium tuberculosis]
IC50: 0.0372 mM for beta-(1,2,4-triazole-3-yl)-DL-alanine (pH 7.7, 37°C) [Mycobacterium tuberculosis]
Function: metabolism (initial binding of the substrate at the active site results in the production of a ligand depleted metal center. The electron-withdrawing effect of Mn1 coordinated with N1 of the imidazole ring of the substrate helps in deprotonation of the imidazole ring at N3 position by lowering its pKa of deprotonation. Restoration of the octahedral coordination of Mn2+ ions occurs by positioning the imidazolate ring of the substrate between these two metal ions. Torsional changes in the substrate cause a shift in the forms of the bound substrate, facilitated by the ordering of the C-terminal loop, and lead to the production of diazafulvene intermediate and subsequently the product formation) [Mycobacterium tuberculosis]
Crystal structure: structures of native and substrate-bound IGPD and structure of the complex with inhibitor beta-(1,2,4-triazole-3-yl)-DL-alanine at a resolution of 1.75. The inhibitor binds in the active site pocket of IGPD mimicking the substrate-binding mode to a high degree [Mycobacterium tuberculosis]
Names used: IGPD [Mycobacterium tuberculosis]